FXYD7: pathway-derived functional interactions
Reactome functional interaction network. Organism: Homo sapiens.

- FXYD7 is functionally linked, without direction, to [same complex, same reaction] ATP1A1, ATP1A2, ATP1A3, ATP1A4, ATP1B1, ATP1B2, ATP1B3.
- FXYD7 is functionally linked, without direction, to [same reaction] FXYD1, FXYD2, FXYD3, FXYD4, FXYD6.